Glutathione (part 7 of 7)
Mus musculus, Comparative Toxicogenomics Database, MeSH D005978

- [[[sodium arsenite results in increased abundance of Arsenic] which co-treated with Phloretin] affects glutathione metabolic process] which affects the abundance of Glutathione, in Kidney (PMID 33410021)
- [[[sodium arsenite results in increased abundance of Arsenic] which co-treated with Phloretin] affects glutathione metabolic process] which results in increased abundance of Glutathione, in Brain (PMID 33410021)
- [sodium arsenite results in increased glutathione metabolic process] which results in decreased abundance of Glutathione, in Liver (PMID 25367288, 36087182)
- [Sodium Fluoride affects glutathione metabolic process] which results in decreased abundance of Glutathione, in Epididymis (PMID 28918527)
- [Sodium Fluoride affects glutathione metabolic process] which results in decreased abundance of Glutathione (PMID 38823497)
- Sodium Selenite inhibits the reaction [[Matrines affects glutathione metabolic process] which results in decreased abundance of Glutathione], in Liver (PMID 37716422)
- Sodium Selenite inhibits the reaction [[sodium aescinate affects glutathione metabolic process] which results in decreased abundance of Glutathione], in Kidney (PMID 38364601)
- [SR 48692 affects glutathione metabolic process] which results in decreased abundance of Glutathione, in Testis (PMID 37952698)
- SR 48692 affects the reaction [[Dietary Fats affects glutathione metabolic process] which results in decreased abundance of Glutathione], in Testis (PMID 37952698)
- SRT1720 inhibits the reaction [[tert-Butyl Alcohol results in increased glutathione metabolic process] which results in decreased abundance of Glutathione], in Hippocampus, Neurons, Cell Line (PMID 29134718)
- [SRT1720 results in increased glutathione metabolic process] which results in increased abundance of Glutathione, in Hippocampus, Neurons, Cell Line (PMID 29134718)
- ST2825 inhibits the reaction [[[Air Pollutants results in increased abundance of Particulate Matter] which affects glutathione metabolic process] which results in decreased abundance of Glutathione], in Lung (PMID 35795853)
- [Streptozocin affects glutathione metabolic process] which results in decreased abundance of Glutathione, in Liver (PMID 34896238)
- [Sulfasalazine affects glutathione metabolic process] which results in decreased abundance of Glutathione, in Testis (PMID 28421826)
- Sulfasalazine inhibits the reaction [[Acetic Acid affects glutathione metabolic process] which results in decreased abundance of Glutathione], in Colon (PMID 26102009)
- Sulfasalazine inhibits the reaction [[Dextran Sulfate affects glutathione metabolic process] which results in decreased abundance of Glutathione], in Testis (PMID 28421826)
- Sulfasalazine inhibits the reaction [[Dextran Sulfate affects glutathione metabolic process] which results in decreased abundance of Glutathione], in Colon (PMID 38764152)
- [sulforaphane affects glutathione metabolic process] which results in increased abundance of Glutathione, in Testis, Cell Line, Transformed (PMID 30717178)
- sulforaphane inhibits the reaction [[Cadmium affects glutathione metabolic process] which results in decreased abundance of Glutathione], in Testis, Cell Line, Transformed (PMID 30717178)
- [Sunitinib affects glutathione metabolic process] which results in decreased abundance of Glutathione, in Heart (PMID 38101598)
- syringin inhibits the reaction [[Ovalbumin affects glutathione metabolic process] which results in decreased abundance of Glutathione], in Lung (PMID 33146439)
- [T-2 Toxin affects glutathione metabolic process] which results in decreased abundance of Glutathione, in Kidney (PMID 33508416)
- Tamoxifen inhibits the reaction [[manganese chloride affects glutathione metabolic process] which results in decreased abundance of Glutathione], in Brain (PMID 29183790)
- [Tartrazine affects glutathione metabolic process] which results in decreased abundance of Glutathione, in Cerebrum (PMID 31936188)
- [Tartrazine affects glutathione metabolic process] which results in decreased abundance of Glutathione, in Cerebellum (PMID 31936188)
- [Tartrazine affects glutathione metabolic process] which results in decreased abundance of Glutathione, in Medulla Oblongata (PMID 31936188)
- [tempol affects glutathione metabolic process] which results in decreased abundance of Glutathione, in Heart (PMID 22221582)
- tempol inhibits the reaction [[lipopolysaccharide, E coli O55-B5 affects glutathione metabolic process] which results in decreased abundance of Glutathione], in Lung (PMID 38454815)
- [tert-Butyl Alcohol results in increased glutathione metabolic process] which results in decreased abundance of Glutathione, in Hippocampus, Neurons, Cell Line (PMID 29134718)
- [tert-Butylhydroperoxide results in increased glutathione metabolic process] which results in increased abundance of Glutathione, in Hepatocytes, Cell Line, Tumor (PMID 30547568)
- Tetracyclines inhibits the reaction [[Paraquat affects glutathione metabolic process] which results in decreased abundance of Glutathione], in Liver (PMID 28090784)
- Tetracyclines inhibits the reaction [[Paraquat affects glutathione metabolic process] which results in decreased abundance of Glutathione], in Lung (PMID 28090784)
- [Tetradecanoylphorbol Acetate results in increased glutathione metabolic process] which results in decreased abundance of Glutathione, in Skin (PMID 23399806)
- tetramethylpyrazine inhibits the reaction [[Carbon Tetrachloride affects glutathione metabolic process] which results in decreased abundance of Glutathione], in Liver (PMID 27477297)
- tetramethylpyrazine inhibits the reaction [[Paraquat affects glutathione metabolic process] which results in decreased abundance of Glutathione], in Lung (PMID 30744607)
- [Thapsigargin affects glutathione metabolic process] which results in decreased abundance of Glutathione, in Heart (PMID 39477182)
- [Thioacetamide affects glutathione metabolic process] which results in decreased abundance of Glutathione, in Liver (PMID 28623179)
- [Thioacetamide affects glutathione metabolic process] which results in increased abundance of Glutathione, in Liver (PMID 27349771)
- Thioctic Acid inhibits the reaction [[cyanoginosin LR affects glutathione metabolic process] which results in decreased abundance of Glutathione], in Liver (PMID 32061150)
- [TIGAR protein affects glutathione metabolic process] which results in increased abundance of Glutathione, in Mesencephalon (PMID 33359019)
- TLR4 protein affects the reaction [[Lipopolysaccharides affects glutathione metabolic process] which results in decreased abundance of Glutathione], in Spleen (PMID 37177863)
- TLR4 protein affects the reaction [[Lipopolysaccharides affects glutathione metabolic process] which results in decreased abundance of Glutathione], in Liver (PMID 37177863)
- TLR4 protein affects the reaction [[Lipopolysaccharides affects glutathione metabolic process] which results in decreased abundance of Glutathione], in Lung (PMID 37177863)
- TLR4 protein affects the reaction [[[Lipopolysaccharides co-treated with IL10 protein] affects glutathione metabolic process] which results in decreased abundance of Glutathione], in Spleen (PMID 37177863)
- TLR4 protein affects the reaction [[[Lipopolysaccharides co-treated with IL10 protein] affects glutathione metabolic process] which results in decreased abundance of Glutathione], in Liver (PMID 37177863)
- TLR4 protein affects the reaction [[[Lipopolysaccharides co-treated with IL10 protein] affects glutathione metabolic process] which results in decreased abundance of Glutathione], in Lung (PMID 37177863)
- TLR4 protein affects the reaction [TNFRSF1A protein affects the reaction [[Lipopolysaccharides affects glutathione metabolic process] which results in decreased abundance of Glutathione]], in Liver (PMID 37177863)
- TLR4 protein affects the reaction [TNFRSF1A protein affects the reaction [[[Lipopolysaccharides co-treated with IL10 protein] affects glutathione metabolic process] which results in decreased abundance of Glutathione]], in Spleen (PMID 37177863)
- TLR4 protein affects the reaction [TNFRSF1A protein affects the reaction [[[Lipopolysaccharides co-treated with IL10 protein] affects glutathione metabolic process] which results in decreased abundance of Glutathione]], in Liver (PMID 37177863)
- TLR4 protein affects the reaction [TNFRSF1A protein affects the reaction [[[Lipopolysaccharides co-treated with IL10 protein] affects glutathione metabolic process] which results in decreased abundance of Glutathione]], in Lung (PMID 37177863)
- TNFRSF1A protein affects the reaction [[Lipopolysaccharides affects glutathione metabolic process] which results in decreased abundance of Glutathione], in Spleen (PMID 37177863)
- TNFRSF1A protein affects the reaction [[Lipopolysaccharides affects glutathione metabolic process] which results in decreased abundance of Glutathione], in Liver (PMID 37177863)
- TNFRSF1A protein affects the reaction [[Lipopolysaccharides affects glutathione metabolic process] which results in decreased abundance of Glutathione], in Lung (PMID 37177863)
- TNFRSF1A protein affects the reaction [[[Lipopolysaccharides co-treated with IL10 protein] affects glutathione metabolic process] which results in decreased abundance of Glutathione], in Spleen (PMID 37177863)
- TNFRSF1A protein affects the reaction [[[Lipopolysaccharides co-treated with IL10 protein] affects glutathione metabolic process] which results in decreased abundance of Glutathione], in Liver (PMID 37177863)
- TNFRSF1A protein affects the reaction [[[Lipopolysaccharides co-treated with IL10 protein] affects glutathione metabolic process] which results in decreased abundance of Glutathione], in Lung (PMID 37177863)
- TNFRSF1A protein affects the reaction [TLR4 protein affects the reaction [[Lipopolysaccharides affects glutathione metabolic process] which results in decreased abundance of Glutathione]], in Liver (PMID 37177863)
- TNFRSF1A protein affects the reaction [TLR4 protein affects the reaction [[[Lipopolysaccharides co-treated with IL10 protein] affects glutathione metabolic process] which results in decreased abundance of Glutathione]], in Spleen (PMID 37177863)
- TNFRSF1A protein affects the reaction [TLR4 protein affects the reaction [[[Lipopolysaccharides co-treated with IL10 protein] affects glutathione metabolic process] which results in decreased abundance of Glutathione]], in Liver (PMID 37177863)
- TNFRSF1A protein affects the reaction [TLR4 protein affects the reaction [[[Lipopolysaccharides co-treated with IL10 protein] affects glutathione metabolic process] which results in decreased abundance of Glutathione]], in Lung (PMID 37177863)
- trans-sodium crocetinate inhibits the reaction [[cupric oxide results in decreased glutathione metabolic process] which results in decreased abundance of Glutathione], in Hippocampus, Neurons, Cell Line, Transformed (PMID 25701151)
- traxoprodil mesylate affects the reaction [[Dextromethorphan affects glutathione metabolic process] which affects the abundance of Glutathione], in Prefrontal Cortex (PMID 34740715)
- [trelagliptin affects glutathione metabolic process] which results in increased abundance of Glutathione, in Liver (PMID 33421258)
- trelagliptin inhibits the reaction [[Dietary Fats affects glutathione metabolic process] which results in decreased abundance of Glutathione], in Liver (PMID 33421258)
- Trimetazidine inhibits the reaction [[Folic Acid affects glutathione metabolic process] which results in decreased abundance of Glutathione], in Kidney (PMID 35191561)
- [trimethyltin results in increased glutathione metabolic process] which results in decreased abundance of Glutathione, in Hippocampus (PMID 25895139)
- [triphenyl phosphate affects glutathione metabolic process] which results in decreased abundance of Glutathione, in Leydig Cells, Cell Line (PMID 26049154)
- [triptolide affects glutathione metabolic process] which results in decreased abundance of Glutathione, in Liver (PMID 34758665)
- [Troglitazone affects glutathione metabolic process] which results in decreased abundance of Glutathione, in Liver (PMID 31294483)
- [[Troglitazone co-treated with Rosiglitazone] affects glutathione metabolic process] which results in decreased abundance of Glutathione, in Liver (PMID 31294483)
- TRPM2 protein affects the reaction [[Cyclophosphamide affects glutathione metabolic process] which results in decreased abundance of Glutathione], in Ovary (PMID 39952379)
- undecan-2-one inhibits the reaction [[Particulate Matter results in increased glutathione metabolic process] which results in decreased abundance of Glutathione], in Heart (PMID 35285579)
- [Uranyl Nitrate results in increased glutathione metabolic process] which results in decreased abundance of Glutathione, in Osteoblasts, Cell Line (PMID 26529667)
- [Uric Acid affects glutathione metabolic process] which results in decreased abundance of Glutathione, in Kidney Tubules, Epithelial Cells (PMID 39222901)
- [Valproic Acid affects glutathione metabolic process] which results in decreased abundance of Glutathione, in Liver (PMID 33007364)
- vanillin inhibits the reaction [[potassium bromate results in increased glutathione metabolic process] which results in decreased abundance of Glutathione], in Liver (PMID 26296324)
- Vardenafil Dihydrochloride inhibits the reaction [[Lithocholic Acid results in increased glutathione metabolic process] which results in decreased abundance of Glutathione], in Liver (PMID 29794447)
- vinpocetine inhibits the reaction [[lipopolysaccharide, Escherichia coli O111 B4 affects glutathione metabolic process] which results in decreased abundance of Glutathione], in Foot, Skin (PMID 25980587)
- [Vinyl Chloride results in increased glutathione metabolic process] which results in decreased abundance of Glutathione, in Liver (PMID 34717031)
- [[Water deficiency co-treated with NG-Nitroarginine Methyl Ester co-treated with Indomethacin co-treated with Iohexol] affects glutathione metabolic process] which results in decreased abundance of Glutathione, in Kidney Cortex (PMID 38705399)
- [WNT5A protein affects glutathione metabolic process] which results in decreased abundance of Glutathione, in RAW 264.7 Cells, Macrophages (PMID 37075931)
- Zanamivir inhibits the reaction [[Ethanol affects glutathione metabolic process] which results in decreased abundance of Glutathione], in Liver (PMID 39988212)
- ZFP36 protein affects the reaction [[1-Methyl-4-phenylpyridinium affects glutathione metabolic process] which results in decreased abundance of Glutathione], in Dopaminergic Neurons, Cell Line (PMID 36435477)
- ZFP36 protein affects the reaction [ACSL4 protein affects the reaction [[1-Methyl-4-phenylpyridinium affects glutathione metabolic process] which results in decreased abundance of Glutathione]], in Dopaminergic Neurons, Cell Line (PMID 36435477)
- ZFP36 protein inhibits the reaction [[1-Methyl-4-phenylpyridinium affects glutathione metabolic process] which results in decreased abundance of Glutathione], in Dopaminergic Neurons, Cell Line (PMID 36435477)
- [Zinc Acetate results in increased abundance of Zinc] inhibits the reaction [[[lead acetate results in increased abundance of Lead] which affects glutathione metabolic process] which results in decreased abundance of Glutathione], in Testis (PMID 34508822)
- zinc protoporphyrin inhibits the reaction [8-oxoberberine inhibits the reaction [[[Lipopolysaccharides co-treated with Galactosamine] results in increased glutathione metabolic process] which results in decreased abundance of Glutathione]], in Liver (PMID 35691465)
- ZM 241385 inhibits the reaction [[Rotenone affects glutathione metabolic process] which results in decreased abundance of Glutathione], in Brain (PMID 31820278)
- Glutathione inhibits the reaction [Buthionine Sulfoximine results in decreased glutathione peroxidase activity], in Kidney Tubules, Collecting, Cell Line (PMID 33309544)
- Glutathione inhibits the reaction [[sodium arsenite results in increased abundance of Arsenic] which results in decreased glutathione peroxidase activity], in Serum (PMID 36689145)
- Glutathione results in increased glutathione peroxidase activity, in Kidney Tubules, Collecting, Cell Line (PMID 33309544)
- Glutathione deficiency results in increased glycogen catabolic process, in Hepatocytes, Cells, Cultured (PMID 8690080)
- Glutathione inhibits the reaction [[sodium arsenite results in increased abundance of Arsenic] which results in increased L-aspartate:2-oxoglutarate aminotransferase activity], in Serum (PMID 36689145)
- Glutathione inhibits the reaction [[sodium arsenite results in increased abundance of Arsenic] which results in increased leukocyte migration involved in inflammatory response], in Liver (PMID 36689145)
- [Glutathione co-treated with Quercetin] results in decreased lipid catabolic process, in Macrophages, Cell Line (PMID 25204422)
- Glutathione inhibits the reaction [Alcohols results in increased lipid catabolic process], in Liver (PMID 28803762)
- Glutathione inhibits the reaction [[[sodium arsenite results in increased abundance of Arsenic] which results in increased lipid oxidation] which results in increased abundance of Malondialdehyde], in Serum (PMID 36689145)
- Glutathione inhibits the reaction [Anthracyclines results in increased membrane lipid catabolic process], in Heart, Microsomes (PMID 6411900)
- Glutathione inhibits the reaction [Anthracyclines results in increased membrane lipid catabolic process], in Liver, Microsomes (PMID 6411900)
- Glutathione inhibits the reaction [[ferrous sulfate co-treated with Ascorbic Acid] results in increased membrane lipid catabolic process], in Brain (PMID 9765353)
- [Plant Extracts results in decreased membrane lipid catabolic process] which results in increased abundance of Glutathione, in Liver (PMID 20355050)
- Glutathione deficiency promotes the reaction [Tobacco Smoke Pollution results in increased metallopeptidase activity], in Lung (PMID 26149495)
- [diethyl maleate results in decreased abundance of Glutathione] which affects micronucleus organization, in Lymphoid Tissue, Cell Line, Tumor (PMID 22564015)
- Glutathione inhibits the reaction [Oxygen results in increased negative regulation of succinate dehydrogenase activity], in Liver (PMID 678250)
- Glutathione inhibits the reaction [[sodium arsenite results in increased abundance of Arsenic] which results in decreased nucleus organization], in Liver (PMID 36689145)
- [[Streptozocin co-treated with Dietary Fats] affects one-carbon metabolic process] which results in decreased abundance of Glutathione, in Liver (PMID 29127188)
- Glutathione inhibits the reaction [Asbestos, Amosite results in decreased pentose-phosphate shunt], in Neuroglia, Cell Line (PMID 14613721)
- [bisphenol F affects peptide metabolic process] which results in decreased abundance of Glutathione, in Liver (PMID 38685157)
- SOD1 gene mutant form inhibits the reaction [Glutathione results in increased peptidyl-lysine acetylation], in Liver (PMID 27349771)
- Glutathione inhibits the reaction [Copper Sulfate results in increased positive regulation of cell death], in Neurons, Cell Line, Tumor (PMID 25216733)
- Glutathione deficiency promotes the reaction [Tobacco Smoke Pollution results in increased positive regulation of cytokine production involved in inflammatory response], in Lung (PMID 26149495)
- Glutathione inhibits the reaction [Methylnitronitrosoguanidine results in increased positive regulation of cytolysis], in Thymocytes, Cells, Cultured (PMID 17428624)
- Acetylcysteine inhibits the reaction [[Buthionine Sulfoximine results in decreased positive regulation of glutathione biosynthetic process] which results in decreased abundance of Glutathione], in Macrophages, Peritoneal (PMID 26187465)
- [Buthionine Sulfoximine results in decreased positive regulation of glutathione biosynthetic process] which results in decreased abundance of Glutathione, in Macrophages, Cell Line (PMID 26187465)
- [Buthionine Sulfoximine results in decreased positive regulation of glutathione biosynthetic process] which results in decreased abundance of Glutathione, in Macrophages, Peritoneal (PMID 26187465)
- [Buthionine Sulfoximine results in decreased positive regulation of glutathione biosynthetic process] which results in decreased abundance of Glutathione, in Kidney (PMID 26187465)
- [Huang Qi results in increased positive regulation of glutathione biosynthetic process] which results in increased abundance of Glutathione, in Liver (PMID 37918281)
- [lipopolysaccharide, Escherichia coli O111 B4 results in decreased positive regulation of glutathione peroxidase activity] which results in decreased abundance of Glutathione, in Lung (PMID 26213241)
- wogonin inhibits the reaction [[lipopolysaccharide, Escherichia coli O111 B4 results in decreased positive regulation of glutathione peroxidase activity] which results in decreased abundance of Glutathione], in Lung (PMID 26213241)
- Glutathione inhibits the reaction [[Disulfiram co-treated with Cysteine co-treated with Pyridoxal Phosphate] results in increased positive regulation of hydrogen sulfide biosynthetic process], in Liver, Subcellular Fractions (PMID 34242567)
- Glutathione inhibits the reaction [Methylnitronitrosoguanidine results in increased positive regulation of NAD+ ADP-ribosyltransferase activity], in Thymocytes, Cells, Cultured (PMID 17428624)
- [Copper Sulfate results in increased positive regulation of reactive oxygen species biosynthetic process] which results in decreased abundance of Glutathione, in Neurons, Cell Line, Tumor (PMID 25216733)
- Glutathione inhibits the reaction [[Ascorbic Acid co-treated with ferrous sulfate] results in increased positive regulation of reactive oxygen species biosynthetic process], in Chondrocytes, Cells, Cultured (PMID 23692848)
- Glutathione inhibits the reaction [Lipopolysaccharides results in increased positive regulation of reactive oxygen species biosynthetic process], in RAW 264.7 Cells (PMID 29906494)
- [FAS protein affects the reaction [Acetaminophen affects the chemical synthesis of Glutathione]] which affects positive regulation of response to reactive oxygen species, in Liver (PMID 23628456)
- Glutathione inhibits the reaction [Carbamazepine metabolite results in increased protein modification process], in Liver, Microsomes (PMID 8723729)
- Glutathione inhibits the reaction [[[Vehicle Emissions results in increased abundance of Particulate Matter] which results in decreased protein sulfhydration] which results in decreased expression of ATP5F1A protein modified form], in Testis, Epithelial Cells, Cell Line, Transformed (PMID 38768936)
- Glutathione promotes the reaction [Quercetin results in decreased reactive oxygen species biosynthetic process], in Macrophages, Cell Line (PMID 25204422)
- Glutathione inhibits the reaction [[Buthionine Sulfoximine affects reactive oxygen species metabolic process] which results in increased abundance of Reactive Oxygen Species], in Kidney Tubules, Collecting, Cell Line, Intracellular Space (PMID 33309544)
- Glutathione inhibits the reaction [[Buthionine Sulfoximine affects reactive oxygen species metabolic process] which results in increased abundance of Reactive Oxygen Species], in Kidney Tubules, Collecting, Cell Line, Mitochondria (PMID 33309544)
- Glutathione inhibits the reaction [[[Vehicle Emissions results in increased abundance of Particulate Matter] which results in increased reactive oxygen species metabolic process] which results in increased abundance of Reactive Oxygen Species], in Testis, Epithelial Cells, Cell Line, Transformed, Intracellular Space (PMID 38768936)
- Glutathione results in decreased reactive oxygen species metabolic process, in Testis, Epithelial Cells, Cell Line, Transformed, Intracellular Space (PMID 38768936)
- [Glutathione results in decreased reactive oxygen species metabolic process] which results in decreased abundance of Reactive Oxygen Species, in Testis, Epithelial Cells, Cell Line, Transformed, Intracellular Space (PMID 38768936)
- [cyanoginosin LR affects regulation of metabolic process] which results in increased abundance of Glutathione, in Liver (PMID 26984711)
- Glutathione inhibits the reaction [Buthionine Sulfoximine affects regulation of mitochondrial membrane potential], in Kidney Tubules, Collecting, Cell Line, Mitochondria (PMID 33309544)
- Glutathione affects the reaction [Oxygen affects regulation of oxygen metabolic process], in Liver (PMID 678250)
- [Quercetin results in decreased response to muscle activity] which results in decreased abundance of Glutathione, in Spinal Cord (PMID 27583449)
- [Quercetin results in decreased response to muscle activity] which results in increased abundance of Glutathione, in Muscle, Skeletal (PMID 27583449)
- Glutathione inhibits the reaction [Morphine results in increased response to oxidative stress], in Liver (PMID 15379780)
- Glutathione inhibits the reaction [Simvastatin results in increased response to oxidative stress], in Colon, Cell Line, Tumor (PMID 20883752)
- Glutathione inhibits the reaction [[sodium arsenite results in increased abundance of Arsenic] which results in decreased superoxide dismutase activity], in Serum (PMID 36689145)
- [INS1 protein co-treated with Glutathione] affects superoxide dismutase activity, in Liver (PMID 25362599)
- Arginine inhibits the reaction [Glutathione affects swimming behavior] (PMID 32707044)
- Baclofen inhibits the reaction [Glutathione affects swimming behavior] (PMID 32707044)
- Bicuculline inhibits the reaction [Glutathione affects swimming behavior] (PMID 32707044)
- Dizocilpine Maleate promotes the reaction [Glutathione affects swimming behavior] (PMID 32707044)
- Fluoxetine promotes the reaction [Glutathione affects swimming behavior] (PMID 32707044)
- Glutathione affects swimming behavior (PMID 32707044)
- Guanosine Monophosphate promotes the reaction [Glutathione affects swimming behavior] (PMID 32707044)
- Imipramine promotes the reaction [Glutathione affects swimming behavior] (PMID 32707044)
- Prazosin inhibits the reaction [Glutathione affects swimming behavior] (PMID 32707044)
- S-Nitroso-N-Acetylpenicillamine inhibits the reaction [Glutathione affects swimming behavior] (PMID 32707044)
- [Ketoconazole results in decreased triterpenoid metabolic process] results in decreased abundance of [Glutathione binds to malealdehyde analog], in Bile (PMID 32633501)
- [Rifampin results in increased triterpenoid metabolic process] results in increased abundance of [Glutathione binds to malealdehyde analog], in Bile (PMID 32633501)
- Glutathione inhibits the reaction [1-nitrosocyclohexyl acetate results in increased vasodilation], in Aorta (PMID 23211362)
